Automatic matches of the figure's words to Homo sapiens gene names (unchecked): PLCG2, PLCD4, PLCD3, PLCZ1, PLCB3, PLCG1, PLCB2, PLCB1, PLCE1, PLCD1, PLCB4

Caption: Model for the inhibition of bradykinin-induced cPKCs translocation by gelsolin in PC10 cells. Tumour promotion mostly depended on the PKC signal transduction pathway via the route that activated PLCβ stimulated through a G-protein-coupled receptor. Gelsolin sequesters PIP2 and suppresses production of DAG and IP3 by PLCβ, and thereby translocation to membrane fraction and activation of cPKCs is inhibited. As the PLCβ/cPKCs pathway is critical for growth of lung cancer cells, and overexpression of gelsolin in PC10 cells results in the loss of tumorigenicty.
Paper: Gelsolin suppresses tumorigenicity through inhibiting PKC activation in a human lung cancer cell line, PC10. N Sagawa, et al. Br J Cancer. 2003 Feb 24;88(4):606-612. PMC2377162, F7
Pathway figure: The inhibition of bradykinin-induced cPKCs translocation by gelsolin in PC10 cells
